Automatic matches of the figure's words to Homo sapiens gene names (unchecked): SOX2, CDH1, CDH2, TJP1, VIM

Caption: A diagram of NRF1 modulation of ROS homeostasis in breast cancer. The figure shows that NRF1 enhances EMT and anoikis resistance in breast cancer by regulating ROS homeostasis. In normal mammary epithelial cells, NRF1 overexpression increases ROS level and ATP production by activating the OXPHOS pathway, and consequently promotes EMT and anoikis resistance, furthermore NRF1 overexpression promotes the expression of ROS scavenging enzymes SOX2 and GPX1. Additionally, exogenous ROS can stimulates the expression of NRF1 and ROS scavenger enzymes to reduce ROS levels and thus inhibit EMT. NRF1 knockdown impairs the redox homeostasis in tumor cells by interrupting OXPHOS pathway and decrease the expression of ROS scavenging enzymes, thus promote MET.
Paper: NRF1 Regulates the Epithelial Mesenchymal Transition of Breast Cancer by Modulating ROS Homeostasis. Linjuan Sun, et al. Technol Cancer Res Treat. 2023;22:15330338231161141. PMC10041595, F5
Pathway figure: NRF1 Regulates the Epithelial Mesenchymal Transition of Breast Cancer by Modulating ROS Homeostasis
